Relations of Homo sapiens HAUS2 in Comparative Toxicogenomics Database, through Pathway Commons

HAUS2 is affected by (-)-demecolcine [PMID 23649840]; 17beta-estradiol [PMID 22574217]; Resveratrol [PMID 23557933]; Vincristine [PMID 23649840]; acrolein [PMID 32699268]; aflatoxin B1 [PMID 27153756]; alpha-pinene [PMID 32699268]; benzo[a]pyrene diol epoxide I [PMID 20018196]; cisplatin [PMID 27392435, 27594783]; copper(II) sulfate [PMID 19549813]; coumestrol [PMID 19167446]; cyclosporin A [PMID 25562108]; deoxynivalenol [PMID 31863870, 35307453]; dicrotophos [PMID 28302478]; doxorubicin [PMID 29803840]; formaldehyde [PMID 23649840]; glycidyl methacrylate [PMID 36641056]; hydrogen peroxide [PMID 20044591, 21179406]; lead diacetate [PMID 22839698]; lead(0) [PMID 19921347]; methyl methanesulfonate [PMID 23649840]; ozone [PMID 32699268]; sunitinib [PMID 31533062]; torcetrapib [PMID 23228038]; valproic acid [PMID 23179753].
HAUS2 is affected by volatile organic compound [PMID 32699268]; zinc protoporphyrin [PMID 22839698].